Wnt signaling components regulate ubiquitylation
The various roles of ubiquitin in Wnt pathway regulation. Daniele VF Tauriello, et al. Cell Cycle. 2010 Sep 15;9(18):3700-3709. PMC3047798, Figure 3

Wnt signaling components regulate ubiquitylation. Axin acts as a subunit of a larger complex that stimulates SCFFbw7 E3 ligase-mediated degradation of c-Myc. Axin binds and coordinates MAP3K1 E3 ligase activity to drive β-catenin/TCF-mediated transcription. APC acts as a subunit of a SCF-like E3 ligase that includes Siah-1 and destabilizes cytosolic β-catenin upon genotoxic stress. In planar cell polarity signaling, asymmetric Prickle distribution is facilitated by its local ubiquitin-mediated proteolysis, through the action of a Fz-Dvl-Par-Smurf complex. Filled arrowheads point out enzyme-substrate; open arrowheads: positive regulation. Dashed lines indicate protein movement.

Possible Homo sapiens genes, matched automatically to the figure's text: APC, CTNNB1, SIAH1
